CTP biosynthesis via salvage pathway in Shewanella pealeana (strain ATCC 700345 / ANG-SQ1)

Class: Pyrimidine metabolism

Sub-pathway: CTP from cytidine
Step 1 of 3: Uridine kinase, gene udk (Spea_1919), UniProt A8H3V4, EC 2.7.1.48
  uridine + ATP = UMP + ADP + H(+) [RHEA:16825]
  cytidine + ATP = CMP + ADP + H(+) [RHEA:24674]
  Location: Cytoplasm
  Evidence for the pathway: by sequence model
